Bacterial metabolites drive hepatocellular carcinoma through core signaling pathway networks
Important Role of Bacterial Metabolites in Development and Adjuvant Therapy for Hepatocellular Carcinoma. Guixian Ye, et al. Curr Oncol. 2025 Dec;32(12). PMC12731634, F3

Bacterial metabolites drive hepatocellular carcinoma through core signaling pathway networks. Gut-derived metabolites (LPS, BAs, SCFAs, and TMAO) translocate to the liver via increased intestinal permeability, where they activate or inhibit key pathways (NF-κB, STAT3, mTORC1, MAPK/PKC, and FXR), collectively promoting hallmark HCC features including chronic inflammation, proliferation, EMT, metabolic reprogramming, and immune microenvironment remodeling. Color coding: red (pro-tumor effects: LPS, DCA, LCA, and TMAO); green (anti-tumor effects: UDCA and butyrate); blue (dual roles: SCFAs and FXR). Solid arrows: direct activation; dashed arrows: indirect regulation. Abbreviations: BAs, bile acids; DCA, deoxycholic acid; EMT, epithelial–mesenchymal transition; FXR, farnesoid X receptor; HCC, hepatocellular carcinoma; LCA, lithocholic acid; LPS, lipopolysaccharide; SCFAs, short-chain fatty acids; TMAO, trimethylamine N-oxide; UDCA, ursodeoxycholic acid

Candidate Homo sapiens genes, from OCR of the figure and alias matching: HYCC1, IRF6, HLA-DQA2, NFKB1, STAT3, CRK, MAPK14, MAPK1, AIMP2, GRAP2, AHSA1, POLDIP2, MAPK11, MAPK12, MAPK13, MTOR, RPTOR, MAPK3, MAPK8, MAPK9, MAPK10, BAS, PRRT2, PRKCA, PRKCB, PRKCD, PRKCE, PRKCG, PRKCH, PRKCI, PRKCQ, PRKCZ, PRKD3, ITK, SLC22A3
